Organism: Bacillus cereus (strain Q1)

Member: Phosphoenolpyruvate carboxykinase (ATP), gene pckA (BCQ_4583), UniProt B9J266, EC 4.1.1.49
  oxaloacetate + ATP = phosphoenolpyruvate + ADP + CO2 [RHEA:18617]
  Cofactors: Mn(2+)
  Location: Cytoplasm
  Evidence for the pathway: by sequence model

Pathway: gluconeogenesis (carbohydrate biosynthesis) in Bacillus cereus (strain Q1).
